Curated chemical-gene interactions, Comparative Toxicogenomics Database
Organism: Homo sapiens

The compound results in decreased activity of protein:
- ACHE (PMID 14535624)

Compound: TAK 147 (MeSH C099872)
